Dabigatran
KEGG compound C21556

Properties:
* Formula: C25H25N7O3
* Exact mass: 471.2019
* Mol weight: 471.51

Classification:
* Prodrugs [br08324.html]

Comment:
* Same as: D09707

Cross-references:
* CAS: 211914-51-1
* PubChem: 336445194
* PDB-CCD: 4CC[PDBj]
